Stearate Biosynthesis

ModelSEED biochemistry holds 16 reactions in this class.

Broader classes: Fatty Acid Biosynthesis; Fatty Acid and Lipid Biosynthesis

Pathways whose reactions all fall in this class (3):
- stearate biosynthesis I (animals and fungi) (6 reactions)
- stearate biosynthesis II (bacteria and plants) (7 reactions)
- stearate biosynthesis III (fungi) (6 reactions)